5-phospho-alpha-D-ribose 1-diphosphate biosynthesis in Bos taurus (Bovine)

Class: Metabolic intermediate biosynthesis

Sub-pathway: 5-phospho-alpha-D-ribose 1-diphosphate from D-ribose 5-phosphate (route I)
Step 1 of 1: Ribose-phosphate pyrophosphokinase 1, gene PRPS1, UniProt Q2HJ58, EC 2.7.6.1
  D-ribose 5-phosphate + ATP => 5-phospho-alpha-D-ribose 1-diphosphate + AMP + H(+) [RHEA:15609]
  Cofactors: Mg(2+)
  Regulation: Activated by magnesium and inorganic phosphate.
  Evidence for the pathway: by similarity
